Organism: Homo sapiens

Regulation collected from pathway and interaction resources:
- ATM (Serine-protein kinase ATM) acts on [this gene product] [SPIKE; PMID 17525332]
- Signalling regulators without a cited paper, each activates [this gene product]: CAMKK1, CDK7, GSK3B, STK17A, TGFBR2, WEE1 [PhosphoNetworks, Wang]; PAK6, TBK1 [Wang]
- NEAT1 acts on [this gene product] [LncRNADisease, lncrnadb; PMID 19720872, 20951849, 19217333]
- Binding partners, no direction known: LRIF1 [HPRD, SPIKE; PMID 16169070]; NONO [DIP, HINT, HPRD, HuRI, IntAct, SPIKE; PMID 22416126, 16148043, 33961781, 35271311, 16169070, 25416956, 32296183]; [this gene product] [DIP, HINT; PMID 22416126]; SFPQ [HINT, HPRD, IntAct, SPIKE; PMID 29530979, 33961781, 35271311, 15140795, 16148043]; WBP4 [DOMINO, SPIKE; PMID 16055720]

Intercellular roles and location: intracellular
NetPath pathways: Thymic stromal lymphopoietin (TSLP)

Target: PSPC1
Identifier: Q8WXF1
Protein name: Paraspeckle component 1